MNXR104697: Triacylglycerol acylhydrolase (18:1(9Z)/18:1(11Z)/18:1(11Z))

Reaction: (9Z)-octadecenoate (MNXM1364393) + 1,2-Diacyl-sn-glycerol (1-(9Z)-octadecenoyl,2-(11Z)-octadecenoyl, 18:1(9Z)/18:1(11Z)) (MNXM145573) = Triacylglycerol (18:1(9Z)/18:1(11Z)/18:1(11Z)) (MNXM728164) + H2O (WATER)
Not balanced or not checked.
Compounds:
- (9Z)-octadecenoate (MNXM1364393; chebi:30823), C18H33O2, charge -1, SMILES CCCCCCCC/C=C\CCCCCCCC(=O)[O-]
- 1,2-Diacyl-sn-glycerol (1-(9Z)-octadecenoyl,2-(11Z)-octadecenoyl, 18:1(9Z)/18:1(11Z)) (MNXM145573; biggM:12dgr1819Z18111Z)
- Triacylglycerol (18:1(9Z)/18:1(11Z)/18:1(11Z)) (MNXM728164; biggM:tag1819Z18111Z18111Z)
- H2O (WATER; mnx:WATER), H2O, charge 0, SMILES [H]O[H]

The same reaction in each source database:
- BiGG TAGAH1819Z18111Z18111Z (Triacylglycerol acylhydrolase (18:1(9Z)/18:1(11Z)/18:1(11Z))): H+ + Octadecenoate (n-C18:1) + 1,2-Diacyl-sn-glycerol (1-(9Z)-octadecenoyl,2-(11Z)-octadecenoyl, 18:1(9Z)/18:1(11Z)) = H2O H2O + Triacylglycerol (18:1(9Z)/18:1(11Z)/18:1(11Z))
